Pathway or functional system: Cysteine biosynthesis
Species: Bacteria and Archaea
Database: COG database 2024

Orthologous groups:
- CysK: Cysteine synthase (COG0031; category amino acid transport and metabolism; PDB 1FCJ)
- CysI: Sulfite reductase, beta subunit (hemoprotein) (COG0155; category inorganic ion transport and metabolism; PDB 1AOP)
- CysH: Phosphoadenylyl sulfate (PAPS) reductase/FAD synthetase or related enzyme (COG0175; category amino acid transport and metabolism, coenzyme transport and metabolism; PDB 1ZUN)
- CysJ: Flavoprotein (flavin reductase) subunit CysJ of sulfite and N-hydroxylaminopurine reductases (COG0369; category nucleotide transport and metabolism, inorganic ion transport and metabolism; PMID 20118259; PDB 1YKG)
- CysC: Adenylylsulfate kinase or related kinase (COG0529; category inorganic ion transport and metabolism; PDB 2GKS)
- CysE: Serine acetyltransferase (COG1045; category amino acid transport and metabolism; PDB 1T3D)
- MET3: ATP sulfurylase (sulfate adenylyltransferase) (COG2046; category inorganic ion transport and metabolism; PDB 1G8F)
- CysN: Sulfate adenylyltransferase subunit 1, EFTu-like GTPase family (COG2895; category inorganic ion transport and metabolism; PDB 1ZUN)
- SepCysE: Component of tRNA-dependent cysteine biosynthesis SepCysE, DUF2100 family (COG4024; category amino acid transport and metabolism; PMID 28487430, 29142195; PDB 3WKR_B)
